Pathway figure: Interactive regulation of ferroptosis, mitochondrial dysfunction, and metabolic disorders in depression
Paper: The Ferroptosis–Mitochondrial Axis in Depression: Unraveling the Feedforward Loop of Oxidative Stress, Metabolic Homeostasis Dysregulation, and Neuroinflammation. Xu Liu, et al. Antioxidants (Basel). 2025 May;14(5). PMC12108521, F4
Possible Homo sapiens genes, matched automatically to the figure's text: DECR1, PIK3CA, PIK3CB, PIK3CD, PIK3CG, PIK3R3, PIK3R4, PIK3R5, PIK3R6, PIK3R1, PIK3R2, AKT1, AKT2, AKT3, ATP8A2, PRKAA1, PRKAA2, PRKAB1, PRKAB2, PRKAG1, PRKAG2, PRKAG3, TSC1, CCL26, TSC2, MTOR, RPTOR

Caption: Interactive regulation of ferroptosis, mitochondrial dysfunction, and metabolic disorders in depression. This figure systematically illustrates the interactive regulatory network of ferroptosis, mitochondrial dysfunction, and metabolic disorders in the pathological process of depression. The Fe2+-driven Fenton reaction is the driving factor, which is amplified in a cascade through the following core pathways: (1) lipid peroxidation mediated by the ferroptosis pathway triggers membrane structural disruption, which triggers the accumulation of toxic aldehydes, such as 4-HNE; (2) mitochondrial damage hubs are characterized by ATP synthesis impairment and abnormalities in the AMPK/TSC1/2 regulatory axis, leading to energy metabolism remodeling; (3) the mitochondrial dysfunction and metabolic disorders are also affected by the ferroptosis pathway. Key hubs of mitochondrial damage are characterized by ATP synthesis disorders and abnormalities in the AMPK/TSC1/2 regulatory axis, leading to energy metabolism remodeling. Catalytic amplifier exacerbates neurotransmitter synthesis disorders and oxidative stress through mTORC1–autophagy imbalance. These three factors cause synergistic damage through the ROS–inflammatory positive feedback loop, ultimately leading to impaired synaptic plasticity and neurotransmitter homeostasis imbalance, constituting a multidimensional pathophysiological hub for the development of depression
